TENM3
Organism: Homo sapiens
Protein name: Teneurin-3

Receptors in cell-cell communication lists:
1. ADGRL1 (Adhesion G protein-coupled receptor L1): listed by CellChatDB v2, CellPhoneDB v5, ConnectomeDB2025, ICELLNET v2, OmniPath ligrecextra; ADGRL signalling; cell-cell contact; Signaling by Teneurin; ligand-receptor; Adhesion GPCR; PMID 25728924, 34022279, 27091502, 35907405, 29100073, 31354411, 30477585
2. ADGRL2 (Adhesion G protein-coupled receptor L2): listed by CellChatDB v2, CellPhoneDB v5, ICELLNET v2, OmniPath ligrecextra; ADGRL signalling; cell-cell contact; Signaling by Teneurin; ligand-receptor; Adhesion GPCR; PMID 25728924, 34022279, 27091502, 35907405, 29100073, 31354411, 24273166
3. ADGRL3 (Adhesion G protein-coupled receptor L3): listed by CellChatDB v2, CellPhoneDB v5, ICELLNET v2, OmniPath ligrecextra; ADGRL signalling; cell-cell contact; Signaling by Teneurin; ligand-receptor; Adhesion GPCR; PMID 25728924, 34022279, 27091502, 35907405, 29100073, 31354411, 24273166
4. MTNR1B (Melatonin receptor type 1B): listed by NicheNet v1; predicted